Reaction: trans-2-Enoyl-OPC8-CoA + H2O2 = OPC8-CoA + O2
Mass and charge balanced.
Compounds:
- trans-2-Enoyl-OPC8-CoA (MNXM1363922; keggC:C16328), C39H62N7O18P3S, charge 0, SMILES CC/C=C\C[C@@H]1C(=O)CC[C@@H]1CCCCC/C=C/C(=O)SCCNC(=O)CCNC(=O)[C@H](O)C(C)(C)COP(=O)(O)OP(=O)(O)OC[C@H]1O[C@@H](N2C=NC3=C2N=CN=C3N)[C@H](O)[C@@H]1OP(=O)(O)O
- H2O2 (MNXM732620; chebi:16240), H2O2, charge 0, SMILES [H]OO[H]
- OPC8-CoA (MNXM730784; keggC:C16327), C39H64N7O18P3S, charge 0, SMILES CC/C=C\C[C@@H]1C(=O)CC[C@@H]1CCCCCCCC(=O)SCCNC(=O)CCNC(=O)[C@H](O)C(C)(C)COP(=O)(O)OP(=O)(O)OC[C@H]1O[C@@H](N2C=NC3=C2N=CN=C3N)[C@H](O)[C@@H]1OP(=O)(O)O
- O2 (MNXM735438; chebi:15379), O2, charge 0, SMILES O=O

The same reaction in each source database:
- MetaCyc: 3-oxo-2-(cis-2'-pentenyl)-cyclopentane-1-octanoyl-CoA + dioxygen => 3-oxo-2-(cis-2'-pentenyl)-cyclopentane-1-(E-octa-2-enoyl)-CoA + hydrogen peroxide
- ModelSEED: O2 + OPC8-CoA = H2O2 + OPC8-trans-2-enoyl-CoA

Names: RXN-10696.c; RXN-10696.x; RXN-10696.n; acyl-CoA oxidase
EC numbers: 1.3.3.6 (acyl-CoA oxidase)
Source identifiers: MetaCyc RXN-10696, ModelSEED rxn21058, ModelSEED rxn21059, ModelSEED rxn38299
MetaNetX MNXR116470
